Drug: beta Carotene (USP)
KEGG drug D03101
Also called: Betacarotene (INN); Solatene (TN)

[Properties]
Formula: C40H56
Exact mass: 536.4382
Mol weight: 536.87

[Efficacy]
Ultraviolet screen

[Interactions]
DDI search

[Classification]
Anatomical Therapeutic Chemical (ATC) classification > A ALIMENTARY TRACT AND METABOLISM > A11 VITAMINS > A11C VITAMIN A AND D, INCL. COMBINATIONS OF THE TWO > A11CA Vitamin A, plain > A11CA02 Betacarotene
Anatomical Therapeutic Chemical (ATC) classification > D DERMATOLOGICALS > D02 EMOLLIENTS AND PROTECTIVES > D02B PROTECTIVES AGAINST UV-RADIATION > D02BB Protectives against UV-radiation for systemic use > D02BB01 Betacarotene

[Comment]
Same as: C02094
ATC code: A11CA02 D02BB01

[Cross-references]
CAS: 7235-40-7
PubChem: 17397256
ChEBI: 17579
PDB-CCD: BCR[PDBj]
LigandBox: D03101
J-GLOBAL: J3.095C
